Text mining of the figure suggests these Homo sapiens genes: EIF4E, GAL, RHEB, TSC2, EIF4B, BRCA1, IRS1, BCR, CD19, CD37, PTEN, RBL2, BAD

Caption: Diagrams of the PI3K-AKT signaling pathway. Highlighting the target that is common to both Pg and reproductive system injury, represented in red color
Paper: Pfaffia glomerata Ameliorates BPA-Induced Reproductive Impairments in Mice by Suppressing Apoptosis via PI3K/AKT Signaling Activation. Hongwei Xue, et al. Pharmaceuticals (Basel). 2025 Nov;18(11). PMC12655148, F8
Pathway figure: Diagrams of the PI3K-AKT signaling pathway
